Symbiosis signaling and plant immunity that affect nodulation specificity in the legume–rhizobial symbiosis
Enacting partner specificity in legume–rhizobia symbioses. Xiaocheng Yu, et al. aBIOTECH. 2025 Jun;6(2). PMC12237847, F1

Symbiosis signaling and plant immunity that affect nodulation specificity in the legume–rhizobial symbiosis. A Nod Factor biosynthesis and signaling. The interaction between host-secreted flavonoids and bacterial NodD proteins leads to the expression of nod genes, resulting in the synthesis of Nod factors (NFs). These NFs are recognized by host Nod factor receptors (NFRs), initiating the nodulation signaling pathway. B Role of extracellular polysaccharides. Rhizobia produce extracellular polysaccharides (EPSs), lipopolysaccharides (LPSs), and capsular polysaccharides (KPSs) to facilitate infection during compatible interactions, or to induce immune responses in incompatible interactions. C Surface receptor-mediated nodulation specificity in Medicago. NS1 and NS2, both encoding malectin-like domain leucine-rich repeat receptor kinases (MLD-LRR-RLKs), restrict infection and nodulation with Sinorhizobium species that possess rns1 and rns2 genes, respectively. D Effector protein delivery and immune response. Some bacteria employ the Type III secretion system (T3SS) to deliver effector proteins (Nops) that facilitate infection and nodulation. However, in some cases, these molecules are recognized by plant resistance (R) proteins, triggering host immune responses that restrict infection and nodulation. Figure was created with BioRender.com

Possible Homo sapiens genes, matched automatically to the figure's text: ATN1, RNASE2, RNASE1, OPRL1, PNOC, NOL3, PTPN11, IVNS1ABP, LZTR1
